SynGO synapse annotation of Taok2
GO-CAM causal activity model. Organism: Rattus norvegicus.
Rationale: Fig.8: "Phosphorylated Sept7 Interacts with PSD95 and Restricts Its Mobility" - "To test whether the stable spine-associated population of Sept7 could associate with PSD95 and restrict its mobility, thereby mediating spine stability and its maturation, we measured the effect of TAOK2 mediated Sept7 phosphorylation on the mobility of PSD95 in dissociated neurons. Neurons were transfected with GFP-tagged PSD95 along with either control shRNA, TAOK2 specific shRNA, phosphomutant Sept7T426A, or phosphomimetic Sept7T426D. Individual PSD95-GFP punctae in each condition were then photobleached, and the extent of fluorescence recovery was measured over a period of 20 min (Figures 8B-8D). The mobile fraction of PSD95 increased from 45.75% in control to 77.76% in TAOK2 knockdown neurons. Likewise, approximately 77% of PSD95 was in the mobile fraction in neurons expressing the phosphomutant Sept7T426A. In contrast, expression of the phosphomimetic Sept7T426D further reduced the mobile fraction of PSD95 to 36.5% of the total population, as compared to the 45% in control neurons (Figure 8D). These data indicate that the mobility of PSD95 is regulated by TAOK2 mediated phosphorylation of Sept7, providing a direct mechanism for dendritic spine stability.". Experimental description: - "Neuronal Cultures and Transfection: Hippocampi were obtained from E18 Sprague-Dawley rat (Harlan Lab) embryos..." - "Human TAOK2 cDNA in pCMV sport 6.0 (Ultanir et al., 2014) ..." - "Rat and human Septin7 cDNA clones were purchased from ..."
Gene products: Taok2

Annotated activities:
1. activity of Taok2 [RNAi, cell-based assay, confocal microscopy: PMID 28065648]
   part of: regulation of postsynapse organization (occurs in glutamatergic synapse (part of hippocampal formation)) [PMID 28065648]